Proposed model for Leishmania donovani-mediated host TLR2 downstream signaling
Leishmania donovani-Induced Prostaglandin E2 Generation Is Critically Dependent on Host Toll-Like Receptor 2–Cytosolic Phospholipase A2 Signaling. Amrita Bhattacharjee, et al. Infect Immun. 2016 Oct;84(10):2963-2973. PMC5038066, F7

Proposed model for L. donovani-mediated host TLR2 downstream signaling that activates cPLA2 and Cox2, culminating in PGE2 generation. TLR2 stimulation by a leishmanial protein (possibly LPG) activates signaling via PI3K and PLC. This results in an elevation of intracellular calcium levels, which, along with ERK phosphorylation, leads to activation of cPLA2. This increase in calcium levels also activates the calcium-calcineurin-NFAT pathway and specifically induces NFATc2 binding to the −73/−77 NFAT binding site on the cox2 promoter, activating cox2 transcription.

Automatic matches of the figure's words to Homo sapiens gene names (unchecked): TLR1, TLR2, MT-CO2, NFATC2
